A KEGG ortholog group

## Reactions catalysed
N-Acetyl-D-galactosamine + Protein N(pi)-phospho-L-histidine <=> N-Acetyl-D-galactosamine 6-phosphate + Protein histidine (R08366)
D-Galactosamine + Protein N(pi)-phospho-L-histidine <=> D-Galactosamine 6-phosphate + Protein histidine (R08367)

## Pathways
Galactose metabolism (map00052)
Amino sugar and nucleotide sugar metabolism (map00520)
Metabolic pathways (map01100)
Phosphotransferase system (PTS) (map02060)

## Functional classification
KEGG Orthology (KO) > Brite Hierarchies > Protein families: signaling and cellular processes > Transporters
Transporters > Phosphotransferase system (PTS) > Enzyme II > N-Acetylgalactosamine-specific II component
Transporters > Phosphotransferase system (PTS) > Enzyme II > Galactosamine-specific II component

The ortholog described above: N-acetylgalactosamine PTS system EIIA component
KEGG ortholog K02744
Symbol: agaF
EC: 2.7.1.-

## Cross-references
COG: COG2893
GO: 0008982
TC: 4.A.6.1.4 4.A.6.1.5

## References
Brinkkotter A et al. Pathways for the utilization of N-acetyl-galactosamine and galactosamine in Escherichia coli. Mol Microbiol 37:125-35 (2000) doi:10.1046/j.1365-2958.2000.01969.x
